# RIT2
Organism: Homo sapiens
Identifier: Q99578
Protein name: GTP-binding protein Rit2

Regulation collected from pathway and interaction resources:
CALM1 (Calmodulin-1) activates RIT2 [CA1, Cui2007, HPRD, Wang; PMID 14662747, 8824319, 9813038]
CALM2 (Calmodulin-2) activates RIT2 [CA1, Cui2007, Wang; PMID 14662747, 8824319, 9813038]
CALM3 (Calmodulin-3) activates RIT2 [CA1, Cui2007, Wang; PMID 14662747, 8824319, 9813038]
Signalling regulators without a cited paper, each activates RIT2: BDNF, C1QTNF1, NGF, NTF3, NTF4, NTRK1, NTRK2, NTRK3 [Wang]
AR (Androgen receptor) regulates transcription of RIT2 [HTRIdb; PMID 20610535]
POU4F1 (POU domain, class 4, transcription factor 1) induces transcription of RIT2 [GOA; PMID 23805044]
POU4F2 (POU domain, class 4, transcription factor 2) induces transcription of RIT2 [GOA; PMID 23805044]
POU4F3 (POU domain, class 4, transcription factor 3) induces transcription of RIT2 [GOA; PMID 23805044]
Binding partners, no direction known: AFDN [HPRD, InnateDB, SPIKE; PMID 10545207, 17145710]; RALGDS [HPRD, InnateDB, SPIKE; PMID 10545207, 17145710]; RGL1 [HPRD, SPIKE; PMID 10545207, 17145710]; RLF [HPRD, InnateDB; PMID 10545207]

Intercellular roles and location: intracellular, plasma membrane